Pathway figure: Exo-circRNAs play a crucial role via their sponging function and can be secreted into body fluid in tumors
Paper: Exo-circRNAs: a new paradigm for anticancer therapy. Hetian Bai, et al. Mol Cancer. 2019;18:56. PMC6441195, Fig. 3
Possible Homo sapiens genes, matched automatically to the figure's text: MACC1, PRDM16, USP7, EZH2, CCNA2

Caption: Exo-circRNAs play a crucial role via their sponging function and can be secreted into body fluid in tumors. a In malignant L-02 cells, circRNA-100284 can bind to miR-217, which gives rise to EZH2 and contributes to the abnormal proliferation of liver cells. EZH2 can be transported to other cells and influence their biological behavior. b Circ-DB from exosomes functions by downregulating expression of miR-34a and upregulating level of both USP7 and cyclin A2. Then the growth of HCC is accelerated. c The ciRS-133/miR-133/PRDM16 signaling pathway is important for differentiation of preadipocytes. The ciRS-133 can upregulate level of PRDM by reducing miR-133 and promote the differentiation process. d It has been proven that there is exosome-mediated circRNAs communication in pancreatic ductal adenocarcinoma (PDAC). Circ-PDE8A shows high expression in PDAC, and this molecule can act as a miR-338 sponge and promote the expression of the cancer-related genes MACC1 and MET. e The epithelial-mesenchymal transition (EMT) is a crucial process in carcinoma. Exo-circPRMT5 is reported to show a remarkable increase in serum and urine samples from patients who have urothelial carcinoma of the bladder (UCB). CircPRMT5 could promote UCB cell EMT by acting as a miR-30c sponge, and the downstream genes SNAIL1 and E-cadherin would be enhanced to promote cell invasiveness
